One subsystem of iCBG21FR (BioModels MODEL2102050001), a genome-scale metabolic model of Corynebacterium glutamicum ATCC 13032: 7 reactions and 10 genes.

1. Aspartate-semialdehyde dehydrogenase, EC 1.2.1.11
   L-Aspartate 4-semialdehyde + Phosphate + Nicotinamide adenine dinucleotide phosphate <-> 4-Phospho-L-aspartate + H+ + Nicotinamide adenine dinucleotide phosphate - reduced  (cytosol)
   Genes: lcl_NC_006958_1_prot_WP_011013506_1_251

2. Aspartate kinase, EC 2.7.2.4
   ATP + L-Aspartate <-> 4-Phospho-L-aspartate + ADP  (cytosol)
   Genes: lcl_NC_006958_1_prot_WP_003855724_1_250

3. Dihydrodipicolinate synthase
   Pyruvate + L-Aspartate 4-semialdehyde -> H+ + 2,3-Dihydrodipicolinate + 2 H2O  (cytosol)
   Genes: lcl_NC_006958_1_prot_WP_011014792_1_1869 or lcl_NC_006958_1_prot_WP_011015276_1_2524

4. Dihydrodipicolinate reductase (NADPH), EC 1.3.1.26
   H+ + 2,3-Dihydrodipicolinate + Nicotinamide adenine dinucleotide phosphate - reduced -> 2,3,4,5-Tetrahydrodipicolinate + Nicotinamide adenine dinucleotide phosphate  (cytosol)
   Genes: lcl_NC_006958_1_prot_WP_011014794_1_1871

5. Sulfate adenylyltransferase, EC 2.7.7.4
   Sulfate + ATP + H+ -> Diphosphate + Adenosine 5'-phosphosulfate  (cytosol)
   Genes: lcl_NC_006958_1_prot_WP_003862775_1_2685 or (lcl_NC_006958_1_prot_WP_003862775_1_2685 and lcl_NC_006958_1_prot_WP_011015403_1_2686)

6. Adenylyl-sulfate kinase, EC 2.7.1.25
   ATP + Adenosine 5'-phosphosulfate -> H+ + 3'-Phosphoadenylyl sulfate + ADP  (cytosol)
   Genes: lcl_NC_006958_1_prot_WP_011013584_1_339 or (lcl_NC_006958_1_prot_WP_003862775_1_2685 and lcl_NC_006958_1_prot_WP_011015403_1_2686)

7. Sulfate adenyltransferase, EC 2.7.7.4
   ATP + Sulfate + GTP + H2O -> Phosphate + GDP + Diphosphate + Adenosine 5'-phosphosulfate  (cytosol)
   Genes: lcl_NC_006958_1_prot_WP_003862775_1_2685 or lcl_NC_006958_1_prot_WP_011013696_1_484 or lcl_NC_006958_1_prot_WP_011013982_1_902 or (lcl_NC_006958_1_prot_WP_003862775_1_2685 and lcl_NC_006958_1_prot_WP_011015403_1_2686)

Genes: lcl_NC_006958_1_prot_WP_011013584_1_339, lcl_NC_006958_1_prot_WP_003862775_1_2685, lcl_NC_006958_1_prot_WP_011015403_1_2686, lcl_NC_006958_1_prot_WP_011013506_1_251, lcl_NC_006958_1_prot_WP_003855724_1_250, lcl_NC_006958_1_prot_WP_011014794_1_1871, lcl_NC_006958_1_prot_WP_011014792_1_1869, lcl_NC_006958_1_prot_WP_011015276_1_2524, lcl_NC_006958_1_prot_WP_011013696_1_484, lcl_NC_006958_1_prot_WP_011013982_1_902

Subsystem: G cgb00261